Causal activity model. Organism: Homo sapiens.

1. enzyme-substrate adaptor activity, enabled by GFI1 [direct assay: PMID 29651020]
   input: MRE11 [PMID 29651020]; PRMT1 [PMID 29651020]
   part of: DNA damage response [PMID 29651020]
   provides input for step 2 (PRMT1 protein-arginine omega-N asymmetric methyltransferase activity) [direct assay: PMID 29651020]

2. protein-arginine omega-N asymmetric methyltransferase activity, enabled by PRMT1 [direct assay: PMID 15741314]
   input: MRE11 [PMID 15741314]
   part of: DNA damage response [PMID 15741314]
   directly positively regulates (+) step 3 (MRE11 3'-5'-DNA exonuclease activity) [direct assay: PMID 15741314]

3. 3'-5'-DNA exonuclease activity, enabled by MRE11 [direct assay: PMID 29670289]
   occurs in: site of double-strand break [PMID 15916964, PMID 30612738]
   part of: double-strand break repair via homologous recombination [PMID 29670289, PMID 30612738]

Gene products: GFI1, MRE11, PRMT1

Model: Methylation of MRE11 by PRMT1 in response to DNA damage promotes double-strand break repair via homologous recombination (Human).